Reaction: 1,2-Diacyl-sn-glycerol(18:2(9Z,12Z)/20:4(5Z,8Z,11Z,14Z)) (MNXM1091558) + phosphate (MNXM9) = 1-9,12-octadecadienoyl-2-5,8,11,14-eicosatetraenoyl-sn-glycerol-3-phosphate (MNXM1093568) + H2O (WATER)
Not balanced or not checked.
Compounds:
- 1,2-Diacyl-sn-glycerol(18:2(9Z,12Z)/20:4(5Z,8Z,11Z,14Z)) (MNXM1091558; biggM:12dgr182n6204n6)
- phosphate (MNXM9; chebi:43474), HO4P, charge -2, SMILES [H]OP(=O)([O-])[O-]
- 1-9,12-octadecadienoyl-2-5,8,11,14-eicosatetraenoyl-sn-glycerol-3-phosphate (MNXM1093568; biggM:pa182n6204n6)
- H2O (WATER; mnx:WATER), H2O, charge 0, SMILES [H]O[H]

The same reaction in each source database:
- BiGG: Phosphate + 1,2-Diacyl-sn-glycerol(18:2(9Z,12Z)/20:4(5Z,8Z,11Z,14Z)) = H2O H2O + 1-9,12-octadecadienoyl-2-5,8,11,14-eicosatetraenoyl-sn-glycerol-3-phosphate

Names: Phosphatidate phosphatase(18:2(9Z,12Z)/20:4(5Z,8Z,11Z,14Z))

Source identifiers: BiGG PAPA_LNA_ARA_c
MetaNetX MNXR160261
